MNXR135280: reaction in the MetaNetX namespace

Reaction: AH2 + pantothenol = (R)-pantothenate + A
Not balanced or not checked.
Compounds:
- AH2 (MNXM1102421; seedM:cpd11610)
- pantothenol (MNXM1372052; chebi:27373), C9H19NO4, charge 0, SMILES CC(C)(CO)[C@@H](O)C(=O)NCCCO
- (R)-pantothenate (MNXM1371612; chebi:29032), C9H16NO5, charge -1, SMILES CC(C)(CO)[C@@H](O)C(=O)NCCC(=O)[O-]
- A (MNXM35; chebi:13193), H4*, charge 0, SMILES [H][*]([H])([H])[H]

The same reaction in each source database:
- ModelSEED rxn06534: PAN + A = Pantol + AH2
